# 3-phospho-D-glyceroyl-phosphate:polyphosphate phosphotransferase
KEGG reaction R02188

Equation:
3-Phospho-D-glyceroyl phosphate + Polyphosphate <=> 3-Phospho-D-glycerate + Polyphosphate

Compounds:
* 3-Phospho-D-glycerate (C00197, C3H7O7P)
* 3-Phospho-D-glyceroyl phosphate (C00236, C3H8O10P2)
* Polyphosphate (C00404, H4P2O7(HPO3)n)

Substrate-product pairs:
* 3-Phospho-D-glycerate / 3-Phospho-D-glyceroyl phosphate (RC00043)

Enzymes:
* 3-phosphoglyceroyl-phosphate---polyphosphate phosphotransferase (EC 2.7.4.17)

Cross-references:
* RHEA: 18668
